Candidate Homo sapiens genes, from OCR of the figure and alias matching: IFI16, CCL2, CCL3, CCL4, CCL5

Caption: At the very initial phase of infection, CCL2 is initially produced from tissue resident CD11bhiF4/80hi macrophages and CD11chiEpCAM+ DCs through stimulation with IFN-I proteins produced from mucosal epithelium via the action of IFI-16 and STING in response to vaginal infection with HSV-1, thereby recruiting very early CD11b+Ly-6Chi monocytes within 12 h pi. Subsequently, the early infiltrated CD11b+Ly-6Chi monocytes contribute to migration-based self-amplification through the supply of higher levels of CCL2 at around 24 h pi. Delayed production of other CC chemokines (CCL3, CCL4, CCL5) from infected and uninfected epithelial cells, together with CCL2 provided by monocytes, then contributes to the recruitment of late-comer NK cells at 48 h pi. The lack of an initial CCL2 supply in IFNAR KO mice results in reduced recruitment of CD11b+Ly-6Chi monocytes; instead, CXC chemokines (CXCL1, CXCL2) primarily produced from resident cells and CD11b+Ly-6Clo monocytes probably induce massive recruitment of CD11b+Ly-6G+ neutrophils.
Paper: Distinct Upstream Role of Type I IFN Signaling in Hematopoietic Stem Cell-Derived and Epithelial Resident Cells for Concerted Recruitment of Ly-6Chi Monocytes and NK Cells via CCL2-CCL3 Cascade. Erdenebileg Uyangaa, et al. PLoS Pathog. 2015 Nov;11(11):e1005256. PMC4664252, F9
Pathway figure: Distinct Upstream Role of Type I IFN Signaling in Hematopoietic Stem Cell-Derived and Epithelial Resident Cells for Concerted Recruitment of Ly-6Chi Monocytes and NK Cells via CCL2-CCL3 Cascade
